Enzyme: N-terminal L-serine Nalpha-acetyltransferase NatD
EC 2.3.1.257
Class: Transferases > Acyltransferases > Transferring groups other than aminoacyl groups
Systematic name: acetyl-CoA:N-terminal-L-seryl-[histone 4/2A] L-serine Nalpha-acetyltransferase
Also called: NAA40 (gene name)

## Reaction
* (1) acetyl-CoA + an N-terminal-L-seryl-[histone H4] = an N-terminal-Nalpha-acetyl-L-seryl-[histone H4] + CoA
* (2) acetyl-CoA + an N-terminal-L-seryl-[histone H2A] = an N-terminal-Nalpha-acetyl-L-seryl-[histone H2A] + CoA

## Substrates
* acetyl-CoA; N-terminal-L-seryl-[histone H4]; N-terminal-L-seryl-[histone H2A]

## Products
* N-terminal-Nalpha-acetyl-L-seryl-[histone H4]; CoA; N-terminal-Nalpha-acetyl-L-seryl-[histone H2A]

## Comment
* N-terminal-acetylases (NATs) catalyse the covalent attachment of an acetyl moiety from acetyl-CoA to the free alpha-amino group at the N-terminus of a protein. This irreversible modification neutralizes the positive charge at the N-terminus and makes the N-terminal residue larger and more hydrophobic. NatD is found in all eukaryotic organisms, and acetylates solely the serine residue at the N-terminus of histones H2A or H4. Efficient recognition and acetylation by NatD requires at least the first 30 to 50 highly conserved amino acid residues of the histone N terminus.

## Orthologs
* N-alpha-acetyltransferase 40 (NAA40, NAT4, K20794): human NAA40; budding yeast NAT4; Arabidopsis AT1G18335

## History
* EC 2.3.1.257 created 1989 as EC 2.3.1.88, part transferred 2016 to EC 2.3.1.257

## References
* Song OK et al. An Nalpha-acetyltransferase responsible for acetylation of the N-terminal residues of histones H4 and H2A. J Biol Chem 278:38109-12 (2003) PMID:12915400
* Polevoda B et al. Properties of Nat4, an N(alpha)-acetyltransferase of Saccharomyces cerevisiae that modifies N termini of histones H2A and H4. Mol Cell Biol 29:2913-24 (2009) PMID:19332560
* Magin RS et al. The molecular basis for histone H4- and H2A-specific amino-terminal acetylation by NatD. Structure 23:332-41 (2015) PMID:25619998
